Caption: Sub-networks for HepG2 cell experiment. a Purine pathway. b Pyrimidine pathway
Paper: Use of reconstituted metabolic networks to assist in metabolomic data visualization and mining. Fabien Jourdan, et al. Metabolomics. 2010 Jun;6(2):312-321. PMC2874485, Fig. 7
Pathway figure: Sub-networks for HepG2 cell experiment
